# Palmitate Biosynthesis (SMP0392638)

Organism: Escherichia coli (strain UTI89 / UPEC)
Category: Metabolite Pathway / Metabolic

## Description
Palmitate is synthesized by stepwise condensation of C2 units to a growing acyl chain. Each elongation cycle results in the addition of two carbons to the acyl chain, and consists of four separate reactions. The pathway starts with acetyl-CoA interacting with hydrogen carbonate through an ATP driven acetyl-CoA carboxylase resulting in a phosphate, an ADP , a hydrogen ion and a malonyl-CoA. The latter compound interacts with a holo-[acp] through a malonyl-CoA-ACP transacylase resulting in a CoA and a malonyl-[acp]. This compound interacts with hydrogen ion, acetyl-CoA through a KASIII resulting in a CoA, carbon dioxide and an acetoacetyl-[acp]. The latter compound interacts with a hydrogen ion through a NADPH driven 3-oxoacyl-[acyl-carrier-protein] reductase resulting in an NADP and a (R) 3-Hydroxybutanoyl-[acp](1). This compound is then dehydrated by a 3-hydroxyacyl-[acyl-carrier-protein] dehydratase resulting in the release of water and a crotonyl-[acp](2). The crotonyl-[acp] interacts with a hydrogen ion through a NADH enoyl-[acyl-carrier-protein] reductase(NAD) resulting in NAD and a butyryl-[acp](3). The butyryl-[acp] interacts with a hydrogen ion, a malonyl-[acp] through a KASI resulting in a holo-[acp],carbon dioxide and a 3-oxo-hexanoyl-[acp](4). The 3-oxo-hexanoyl-[acp] interacts with a hydrogen ion through a NADPH driven 3-oxoacyl-[acyl-carrier-protein] reductase resulting in an NADP and a (R) 3-Hydroxyhexanoyl-[acp](1). This compound is then dehydrated by a 3-hydroxyacyl-[acyl-carrier-protein] dehydratase resulting in the release of water and a trans hex-2-enoyl-[acp](2). The trans hex-2-enoyl-[acp] interacts with a hydrogen ion through a NADH enoyl-[acyl-carrier-protein] reductase(NAD) resulting in NAD and a hexanoyl-[acp](3). The hexanoyl-[acp] interacts with a hydrogen ion, a malonyl-[acp] through a KASI resulting in a holo-[acp],carbon dioxide and a 3-oxo-octanoyl-[acp](4). The 3-oxo-octanoyl-[acp] interacts with a hydrogen ion through a NADPH driven 3-oxoacyl-[acyl-carrier-protein] reductase resulting in an NADP and a (R) 3-Hydroxyoctanoyl-[acp](1). This compound is then dehydrated by a 3-hydroxyacyl-[acyl-carrier-protein] dehydratase resulting in the release of water and a trans oct-2-enoyl-[acp](2). The trans oct-2-enoyl-[acp] interacts with a hydrogen ion through a NADH enoyl-[acyl-carrier-protein] reductase(NAD) resulting in NAD and a octanoyl-[acp](3). The octanoyl-[acp] interacts with a hydrogen ion, a malonyl-[acp] through a KASI resulting in a holo-[acp],carbon dioxide and a 3-oxo-decanoyl-[acp](4). The 3-oxo-decanoyl-[acp] interacts with a hydrogen ion through a NADPH driven 3-oxoacyl-[acyl-carrier-protein] reductase resulting in an NADP and a (R) 3-Hydroxydecanoyl-[acp](1). This compound is then dehydrated by a 3-hydroxyacyl-[acyl-carrier-protein] dehydratase resulting in the release of water and a trans-delta2-decenoyl-[acp](2). The a trans-delta2-decenoyl-[acp] interacts with a hydrogen ion through a NADH enoyl-[acyl-carrier-protein] reductase(NAD) resulting in NAD and a decanoyl-[acp](3). The decanoyl-[acp] interacts with a malonyl-[acp] through a KASI resulting in a holo-[acp],carbon dioxide and a 3-oxo-dodecanoyl-[acp](4). The 3-oxo-dodecanoyl-[acp ]interacts with a hydrogen ion through a NADPH driven 3-oxoacyl-[acyl-carrier-protein] reductase resulting in an NADP and a (R) 3-Hydroxydodecanoyl-[acp](1). This compound is then dehydrated by a 3-hydroxyacyl-[acyl-carrier-protein] dehydratase resulting in the release of water and a trans dodec-2-enoyl-[acp](2). The trans dodec-2-enoyl-[acp] interacts with a hydrogen ion through a NADH enoyl-[acyl-carrier-protein] reductase(NAD) resulting in NAD and a dodecanoyl-[acp](3). This compound can either react with water spontaneously resulting in a hydrogen ion, a holo-[acp] and a dodecanoic acid or it interacts with a hydrogen ion, a malonyl-[acp] through a KASI resulting in a holo-[acp],carbon dioxide and a 3-oxo-myristoyl-[acp](4). The 3-oxo-myristoyl-[acp] interacts with a hydrogen ion through a NADPH driven 3-oxoacyl-[acyl-carrier-protein] reductase resulting in an NADP and a (3R) 3-Hydroxymyristoyl-[acp](1). This compound is then dehydrated by a 3-hydroxyacyl-[acyl-carrier-protein] dehydratase resulting in the release of water and a trans tetradec-2-enoyl-[acp](2). This compound interacts with a hydrogen ion, through a NADH-driven KASI resulting in a NAD and a myristoyl-[acp]. Myristoyl-[acp] with a hydrogen ion, a malonyl-[acp] through a KASI resulting in a holo-[acp],carbon dioxide and a 3-oxo-palmitoyl-[acp](4). The 3-oxo-palmitoyl-[acp] interacts with a hydrogen ion through a NADPH driven 3-oxoacyl-[acyl-carrier-protein] reductase resulting in an NADP and a (3R) 3-Hydroxypalmitoyl-[acp](1). This compound is then dehydrated by a 3-hydroxyacyl-[acyl-carrier-protein] dehydratase resulting in the release of water and a trans hexadecenoyl-[acp](2). The trans hexadecenoyl-[acp] interacts with a hydrogen ion through a NADH enoyl-[acyl-carrier-protein] reductase(NAD) resulting in NAD and a palmitoyl-[acp](3). Palmitoyl then reacts with water spontaneously resulting in a hydrogen ion, a holo-[acp] and palmitic acid. No integral membrane protein required for long chain fatty acid uptake has been identified in E. coli. The transport of long chain fatty acids across the cytoplasmic membrane is dependent on fatty acyl-CoA synthetase. An energised membrane is necessary for fatty acid transport and it has been suggested that uncharged fatty acids flip across the inner membrane by diffusion.

## Proteins
Pyruvate dehydrogenase

## Genes in the diagram
accC, ompA, accA, accD, accB, fabD, fabH, fabG, fabZ, fabI, fabB

## Compounds and other labels in the diagram
(3R)-3-hydroxymyristoyl-[acp] ; (R)-3-hydroxybutanoyl-[acp]; (R)-3-hydroxydodecanoyl-[acp] ; (R)-3-hydroxyhexanoyl-[acp] ; (R)-3-hydroxyoctanoyl-[acp] ; (R)-3-hydroxypalmitoyl-[acp] ; 3-oxo-decanoyl-[acp] ; 3-oxo-dodecanoyl-[acp] ; 3-oxo-hexanoyl-[acp] ; 3-oxo-myristoyl-[acp] ; 3-oxo-octanoyl-[acp] ; 3-oxo-palmitoyl-[acp]; acetoacetyl-[acp]; Acetyl-CoA; Adenosine diphosphate; Adenosine triphosphate; a holo-[acyl-carrier protein]; a malonyl-[acp]; an (R)-3-hydroxydecanoyl-[acp] ; a trans-Δ2-decenoyl-[acp] ; butyryl-[acp] ; Carbon dioxide; Coenzyme A; crotonyl-[acp] ; decanoyl-[acp] ; Dodecanoic acid; dodecanoyl-[acp] ; hexanoyl-[acyl-carrier-protein] ; Hydrogen carbonate; Hydrogen Ion; Lipoic Acid; Malonyl-CoA;  myristoyl-[acp]; NAD; NADH; NAD  H+; NADP; NADPH; Octanoyl-[acyl-carrier protein]; Palmitic acid; palmitoyl-[acp]; Phosphate; trans dodec-2-enoyl-[acp]; trans hex-2-enoyl-[acp]; trans hexadecenoyl-[acp];  trans oct-2-enoyl-[acp] ; trans tetradec-2-enoyl-[acp]; Water

## References
PMID 1355089, PMID 9339543, PMID 9278503, PMID 3040739